Organism: Homo sapiens

Regulation collected from pathway and interaction resources:
- AR (Androgen receptor) regulates transcription of [this gene product] [HTRIdb; PMID 20610535]
- FOXP3 (Forkhead box protein P3) regulates transcription of [this gene product] [HTRIdb; PMID 20554955]
- Binding partners, no direction known: MYC [DIP, HINT, HPRD; PMID 12660246, 17967894]

Intercellular roles and location: intracellular
NetPath pathways: Thymic stromal lymphopoietin (TSLP)

Target: SUPT3H
Identifier: O75486
Protein name: Transcription initiation protein SPT3 homolog